Organism: Homo sapiens

Regulation collected from pathway and interaction resources:
1. Signalling regulators without a cited paper, each activates [this gene product]: AKT1, BMPR1A, BMPR1B, BMPR2, BUB1, CAMK2A, CAMK4, CAMKK1, CDK4, CDK5, CDK6, CDK7, CDK9, CLK1, CSNK2A1, DYRK3, FGFR1, FGFR4, FRK, FYN, GSK3B, HIPK4, ITK, LYN, MAPK1, MAPK14, MAPKAPK3, MAPKAPK5, MOS, NEK4, NEK6, NLK, PAK1, PIM1, PKN1, PRKACA, PRKCA, PRKCD, PTK2, PXK, RAF1, RPS6KA2, RPS6KA5, SCYL1, SNRK, STK17A, STYK1, TGFBR2, UHMK1, VRK1, WEE1 [Wang]
2. AR (Androgen receptor) regulates transcription of [this gene product] [HTRIdb; PMID 20610535]
3. MEF2C (Myocyte-specific enhancer factor 2C) induces transcription of [this gene product] [NTNU.Curated; PMID 18987887]
4. Binding partners, no direction known: ACTN1 [HPRD, SPIKE; PMID 12642359, 16713569]; ACTN2 [HINT, IntAct; PMID 15205937, 24860983]; CDX2 [KEGG]; NHLH1 [HPRD, SPIKE; PMID 12878195, 16189514]; TCAP [HINT, IntAct; PMID 15582318, 24860983]

Intercellular roles and location: intracellular

Target: CSRP3
Identifier: P50461
Protein name: Cysteine and glycine-rich protein 3